Relations of Homo sapiens SRMS in Comparative Toxicogenomics Database, through Pathway Commons

SRMS is affected by aflatoxin B1 [PMID 30157460]; aristolochic acid A [PMID 33212167]; benzo[a]pyrene [PMID 22316170, 27901495]; bisphenol A [PMID 36232920]; diazinon [PMID 22964155]; sodium arsenite [PMID 29301061]; tebuconazole [PMID 30458266]; valproic acid [PMID 29154799].